Targets of GCR1 (part 1 of 2)
Saccharomyces cerevisiae S288C, Saccharomyces Genome Database

Regulator gene: YPL075W, transcription regulator GCR1

Targets (685):
- RDN25-1, 25S ribosomal RNA: microarray RNA expression level
- SNR44 (snR44), ncRNA: microarray RNA expression level
- SNR59 (snR59), ncRNA: microarray RNA expression level
- YNCB0013W (tQ(UUG)B), tRNA-Gln: microarray RNA expression level
- EFB1 (YAL003W), translation elongation factor 1 subunit beta: microarray RNA expression level
- CYS3 (YAL012W), cystathionine gamma-lyase CYS3: microarray RNA expression level
- RBG1 (YAL036C), GTP-binding protein RBG1: microarray RNA expression level
- CDC19 (YAL038W), pyruvate kinase CDC19: chromatin immunoprecipitation-chip; microarray RNA expression level
- CYC3 (YAL039C), holocytochrome c synthase CYC3: chromatin immunoprecipitation-chip
- GCV3 (YAL044C), glycine decarboxylase subunit H: microarray RNA expression level
- YAR009C, truncated gag-pol fusion protein: microarray RNA expression level
- ADE1 (YAR015W), phosphoribosylaminoimidazolesuccinocarboxamide synthase: microarray RNA expression level
- YAT1 (YAR035W), carnitine O-acetyltransferase YAT1: microarray RNA expression level
- PHO11 (YAR071W), acid phosphatase PHO11: microarray RNA expression level
- YAR075W: microarray RNA expression level
- HTB2 (YBL002W), histone H2B: microarray RNA expression level
- HTA2 (YBL003C), histone H2A: microarray RNA expression level
- SCT1 (YBL011W), bifunctional glycerol-3-phosphate/glycerone-phosphate O-acyltransferase SCT1: microarray RNA expression level
- RPL19B (YBL027W), 60S ribosomal protein eL19 RPL19B: microarray RNA expression level
- HEK2 (YBL032W), Hek2p: microarray RNA expression level
- ERD2 (YBL040C), Erd2p: microarray RNA expression level
- PRE7 (YBL041W), proteasome core particle subunit beta 6: microarray RNA expression level
- PIN4 (YBL051C), Pin4p: microarray RNA expression level
- RPS8A (YBL072C), 40S ribosomal protein eS8 RPS8A: microarray RNA expression level
- ILS1 (YBL076C), isoleucine--tRNA ligase ILS1: microarray RNA expression level
- YBL077W: microarray RNA expression level
- ALG3 (YBL082C), dolichyl-P-Man:Man(5)GlcNAc(2)-PP-dolichol alpha-1,3-mannosyltransferase: microarray RNA expression level
- RPL23A (YBL087C), 60S ribosomal protein uL14 RPL23A: microarray RNA expression level
- RPL32 (YBL092W), 60S ribosomal protein eL32 RPL32: microarray RNA expression level
- RCR1 (YBR005W), Rcr1p: microarray RNA expression level
- HHF1 (YBR009C), histone H4: microarray RNA expression level
- HHT1 (YBR010W), histone H3: microarray RNA expression level
- IPP1 (YBR011C), inorganic diphosphatase IPP1: microarray RNA expression level
- YBR012W-A, gag protein: microarray RNA expression level
- MNN2 (YBR015C), alpha-1,2-mannosyltransferase MNN2: microarray RNA expression level
- OLA1 (YBR025C), Obg-like ATPase: microarray RNA expression level
- RPL4A (YBR031W), 60S ribosomal protein uL4 RPL4A: microarray RNA expression level
- ATP3 (YBR039W), F1F0 ATP synthase subunit gamma: microarray RNA expression level
- RPS11B (YBR048W), 40S ribosomal protein uS17 RPS11B: microarray RNA expression level
- RFS1 (YBR052C), flavodoxin-like fold family protein: microarray RNA expression level
- YRO2 (YBR054W), Yro2p: microarray RNA expression level
- TIP1 (YBR067C), putative lipase: microarray RNA expression level
- ECM33 (YBR078W), Ecm33p: microarray RNA expression level
- RPL19A (YBR084C-A), 60S ribosomal protein eL19 RPL19A: microarray RNA expression level
- YBR089W: microarray RNA expression level
- PHO3 (YBR092C), acid phosphatase PHO3: microarray RNA expression level
- PHO5 (YBR093C), acid phosphatase PHO5: microarray RNA expression level
- YBR096W, uncharacterized protein: microarray RNA expression level
- SND3 (YBR106W), Snd3p: microarray RNA expression level
- CMD1 (YBR109C), calmodulin: microarray RNA expression level
- TEF2 (YBR118W), translation elongation factor EF-1 alpha: microarray RNA expression level
- GRS1 (YBR121C), glycine--tRNA ligase: microarray RNA expression level
- VMA2 (YBR127C), H(+)-transporting V1 sector ATPase subunit B: microarray RNA expression level
- SUP45 (YBR143C), translation termination factor eRF1: microarray RNA expression level
- MRPS9 (YBR146W), mitochondrial 37S ribosomal protein uS9m MRPS9: microarray RNA expression level
- AMN1 (YBR158W), Amn1p: microarray RNA expression level
- TOS1 (YBR162C), Tos1p: microarray RNA expression level
- SSE2 (YBR169C), adenyl-nucleotide exchange factor SSE2: microarray RNA expression level
- GDT1 (YBR187W), putative ribosome biosynthesis protein GDT1: microarray RNA expression level
- RPS9B (YBR189W), 40S ribosomal protein uS4 RPS9B: microarray RNA expression level
- RPL21A (YBR191W), 60S ribosomal protein eL21 RPL21A: microarray RNA expression level
- PGI1 (YBR196C), glucose-6-phosphate isomerase: chromatin immunoprecipitation-chip, cellular response to heat; microarray RNA expression level
- YBR196C-A, uncharacterized protein: chromatin immunoprecipitation-chip, cellular response to heat
- KTR3 (YBR205W), mannosyltransferase KTR3: microarray RNA expression level
- YBR219C, uncharacterized protein: microarray RNA expression level
- ALG7 (YBR243C), UDP-N-acetylglucosamine--dolichyl-phosphate N-acetylglucosaminephosphotransferase: microarray RNA expression level
- GPX2 (YBR244W), glutathione peroxidase GPX2: microarray RNA expression level
- ARO4 (YBR249C), 3-deoxy-7-phosphoheptulonate synthase ARO4: microarray RNA expression level
- TSC10 (YBR265W), 3-dehydrosphinganine reductase: microarray RNA expression level
- SSH1 (YBR283C), Ssh1p: microarray RNA expression level
- YBR287W, uncharacterized protein: microarray RNA expression level
- PHO89 (YBR296C), Pho89p: microarray RNA expression level
- ILV6 (YCL009C), acetolactate synthase regulatory subunit: microarray RNA expression level
- SGF29 (YCL010C), Sgf29p: microarray RNA expression level
- GBP2 (YCL011C), single-stranded telomeric DNA-binding/mRNA-binding protein: microarray RNA expression level
- YCL020W, gag protein: microarray RNA expression level
- GLK1 (YCL040W), glucokinase: microarray RNA expression level
- PDI1 (YCL043C), protein disulfide isomerase PDI1: microarray RNA expression level
- MGR1 (YCL044C), Mgr1p: microarray RNA expression level
- CHA1 (YCL064C), L-serine/L-threonine ammonia-lyase CHA1: microarray RNA expression level
- YCP4 (YCR004C), flavodoxin-like fold family protein: microarray RNA expression level
- CIT2 (YCR005C), citrate (Si)-synthase CIT2: microarray RNA expression level
- ADP1 (YCR011C), putative ATP-dependent permease ADP1: chromatin immunoprecipitation-chip, cellular response to heat
- PGK1 (YCR012W), phosphoglycerate kinase: microarray RNA expression level
- YCR013C: microarray RNA expression level
- SLM5 (YCR024C), asparagine--tRNA ligase SLM5: microarray RNA expression level
- RIM1 (YCR028C-A), Rim1p: microarray RNA expression level
- RPS14A (YCR031C), 40S ribosomal protein uS11 RPS14A: microarray RNA expression level
- ELO2 (YCR034W), fatty acid elongase ELO2: microarray RNA expression level
- THR4 (YCR053W), threonine synthase THR4: microarray RNA expression level
- TUP1 (YCR084C), chromatin-silencing transcriptional regulator TUP1: microarray RNA expression level
- RPT2 (YDL007W), proteasome regulatory particle base subunit RPT2: microarray RNA expression level
- NOP1 (YDL014W), rRNA methyltransferase NOP1: microarray RNA expression level
- TSC13 (YDL015C), trans-2-enoyl-CoA reductase (NADPH) TSC13: microarray RNA expression level
- GPD1 (YDL022W), glycerol-3-phosphate dehydrogenase (NAD(+)) GPD1: microarray RNA expression level
- YDL023C: microarray RNA expression level
- ARP2 (YDL029W), actin-related protein 2: microarray RNA expression level
- NPC2 (YDL046W), sterol transporter: microarray RNA expression level
- LHP1 (YDL051W), tRNA maturation protein LHP1: microarray RNA expression level
- RPS29B (YDL061C), 40S ribosomal protein uS14 RPS29B: microarray RNA expression level
- BDF2 (YDL070W), Bdf2p: microarray RNA expression level
- YET3 (YDL072C), Yet3p: microarray RNA expression level
- RPL31A (YDL075W), 60S ribosomal protein eL31 RPL31A: microarray RNA expression level
- RPP1A (YDL081C), ribosomal protein P1 RPP1A: microarray RNA expression level
- PMT1 (YDL095W), dolichyl-phosphate-mannose-protein mannosyltransferase PMT1: microarray RNA expression level
- RPN6 (YDL097C), proteasome regulatory particle lid subunit RPN6: microarray RNA expression level
- CDC48 (YDL126C), AAA family ATPase CDC48: microarray RNA expression level
- RPP1B (YDL130W), ribosomal protein P1 RPP1B: microarray RNA expression level
- RPL41B (YDL133C-A), 60S ribosomal protein eL41 RPL41B: microarray RNA expression level
- RPO21 (YDL140C), DNA-directed RNA polymerase II core subunit RPO21: microarray RNA expression level
- ARF1 (YDL192W), Arf family GTPase ARF1: microarray RNA expression level
- YRB1 (YDR002W), Ran GTPase-binding protein YRB1: microarray RNA expression level
- RPL4B (YDR012W), 60S ribosomal protein uL4 RPL4B: microarray RNA expression level
- YDR034C-C, gag protein: microarray RNA expression level
- TPI1 (YDR050C), triose-phosphate isomerase TPI1: chromatin immunoprecipitation-chip, cellular response to heat; microarray RNA expression level
- RLI1 (YDR091C), Fe-S cluster-binding ribosome biosynthesis protein: microarray RNA expression level
- YDR098C-A, gag protein: microarray RNA expression level
- MRX14 (YDR115W), mitochondrial 54S ribosomal protein bL34m MRX14: microarray RNA expression level
- VBA4 (YDR119W), Vba4p: microarray RNA expression level
- TRM1 (YDR120C), tRNA (guanine26-N2)-dimethyltransferase: microarray RNA expression level
- YDR154C: microarray RNA expression level
- CPR1 (YDR155C), peptidylprolyl isomerase CPR1: microarray RNA expression level
- HOM2 (YDR158W), aspartate-semialdehyde dehydrogenase: microarray RNA expression level
- CDC37 (YDR168W), Hsp90 co-chaperone CDC37: microarray RNA expression level
- HMO1 (YDR174W), Hmo1p: microarray RNA expression level
- CPP2 (YDR210W), cysteine-rich palmitoylated domain-containing protein CPP2: microarray RNA expression level
- YDR210W-A, gag protein: microarray RNA expression level
- TCP1 (YDR212W), chaperonin-containing T-complex alpha subunit TCP1: microarray RNA expression level
- AHA1 (YDR214W), Aha1p: microarray RNA expression level
- HTB1 (YDR224C), histone H2B: microarray RNA expression level
- HTA1 (YDR225W), histone H2A: microarray RNA expression level
- RTN1 (YDR233C), Rtn1p: microarray RNA expression level
- YDR261W-A, gag protein: microarray RNA expression level
- PMP3 (YDR276C), Pmp3p: microarray RNA expression level
- GPI8 (YDR331W), GPI-anchor transamidase: microarray RNA expression level
- YDR341C, arginine--tRNA ligase: microarray RNA expression level
- TRR1 (YDR353W), thioredoxin-disulfide reductase TRR1: microarray RNA expression level
- TRP4 (YDR354W), anthranilate phosphoribosyltransferase: microarray RNA expression level
- SPC110 (YDR356W), Spc110p: microarray RNA expression level
- BCP1 (YDR361C), protein-transporting protein BCP1: microarray RNA expression level
- ARO10 (YDR380W), phenylpyruvate decarboxylase ARO10: microarray RNA expression level
- YRA1 (YDR381W), RNA-binding protein YRA1: microarray RNA expression level
- RPP2B (YDR382W), ribosomal protein P2 RPP2B: microarray RNA expression level
- EFT2 (YDR385W), elongation factor 2: microarray RNA expression level
- RVS167 (YDR388W), amphiphysin: microarray RNA expression level
- ADE8 (YDR408C), phosphoribosylglycinamide formyltransferase: microarray RNA expression level
- YDR417C: microarray RNA expression level
- RPL12B (YDR418W), 60S ribosomal protein uL11 RPL12B: microarray RNA expression level
- RPN9 (YDR427W), proteasome regulatory particle lid subunit RPN9: microarray RNA expression level
- NPL3 (YDR432W), mRNA-binding protein NPL3: microarray RNA expression level
- YDR433W: microarray RNA expression level
- YDR444W, putative hydrolase: microarray RNA expression level
- RPS17B (YDR447C), 40S ribosomal protein eS17 RPS17B: microarray RNA expression level
- RPS18A (YDR450W), 40S ribosomal protein uS13 RPS18A: microarray RNA expression level
- GUK1 (YDR454C), guanylate kinase: microarray RNA expression level
- RPL37B (YDR500C), 60S ribosomal protein eL37 RPL37B: microarray RNA expression level
- SAM2 (YDR502C), methionine adenosyltransferase SAM2: microarray RNA expression level
- AGE1 (YDR524C), GTPase-activating protein AGE1: microarray RNA expression level
- QCR7 (YDR529C), ubiquinol--cytochrome-c reductase subunit 7: microarray RNA expression level
- SNU13 (YEL026W), RNA binding protein SNU13: microarray RNA expression level
- HYP2 (YEL034W), translation elongation factor eIF-5A: microarray RNA expression level
- ANP1 (YEL036C), Anp1p: microarray RNA expression level
- RAD23 (YEL037C), Rad23p: microarray RNA expression level
- GLY1 (YEL046C), threonine aldolase GLY1: microarray RNA expression level
- RPL12A (YEL054C), 60S ribosomal protein uL11 RPL12A: microarray RNA expression level
- PCM1 (YEL058W), phosphoacetylglucosamine mutase PCM1: microarray RNA expression level
- SIT1 (YEL065W), siderophore transporter: microarray RNA expression level
- YEL076C-A, uncharacterized protein: microarray RNA expression level
- NTF2 (YER009W), Ran GTPase-binding protein NTF2: microarray RNA expression level
- PRE1 (YER012W), proteasome core particle subunit beta 4: microarray RNA expression level
- PRO3 (YER023W), pyrroline-5-carboxylate reductase: microarray RNA expression level
- CHO1 (YER026C), CDP-diacylglycerol-serine O-phosphatidyltransferase: microarray RNA expression level
- YPT31 (YER031C), Rab family GTPase YPT31: microarray RNA expression level
- ARB1 (YER036C), ATP-binding cassette family ATPase ARB1: microarray RNA expression level
- YEN1 (YER041W), crossover junction endodeoxyribonuclease: microarray RNA expression level
- SAH1 (YER043C), adenosylhomocysteinase: microarray RNA expression level
- ERG28 (YER044C), Erg28p: microarray RNA expression level
- HIS1 (YER055C), ATP phosphoribosyltransferase: microarray RNA expression level
- RPL34A (YER056C-A), 60S ribosomal protein eL34 RPL34A: microarray RNA expression level
- RNR1 (YER070W), ribonucleotide-diphosphate reductase subunit RNR1: microarray RNA expression level
- VTC1 (YER072W), Vtc1p: microarray RNA expression level
- SER3 (YER081W), phosphoglycerate dehydrogenase SER3: microarray RNA expression level
- ILV1 (YER086W), threonine ammonia-lyase ILV1: microarray RNA expression level
- TRP2 (YER090W), anthranilate synthase TRP2: microarray RNA expression level
- RPS8B (YER102W), 40S ribosomal protein eS8 RPS8B: microarray RNA expression level
- KAP123 (YER110C), karyopherin KAP123: microarray RNA expression level
- RPL23B (YER117W), 60S ribosomal protein uL14 RPL23B: microarray RNA expression level
- SHO1 (YER118C), osmosensor SHO1: microarray RNA expression level
- YER119C-A: microarray RNA expression level
- SCS2 (YER120W), phosphatidylinositol-binding protein SCS2: microarray RNA expression level
- RPS26B (YER131W), 40S ribosomal protein eS26 RPS26B: microarray RNA expression level
- FTR1 (YER145C), high-affinity iron permease FTR1: microarray RNA expression level
- SPT15 (YER148W), TATA-binding protein: microarray RNA expression level
- MYG1 (YER156C), Myg1p: microarray RNA expression level
- PAB1 (YER165W), polyadenylate-binding protein: microarray RNA expression level
- BMH1 (YER177W), 14-3-3 family protein BMH1: chromatin immunoprecipitation-chip; microarray RNA expression level
- PDA1 (YER178W), pyruvate dehydrogenase (acetyl-transferring) subunit E1 alpha: microarray RNA expression level
- YFL002W-B, gag protein: microarray RNA expression level
- HSP12 (YFL014W), lipid-binding protein HSP12: microarray RNA expression level
- CAK1 (YFL029C), cyclin-dependent protein kinase-activating kinase CAK1: microarray RNA expression level
- HAC1 (YFL031W), transcription factor HAC1: microarray RNA expression level
- RPL22B (YFL034C-A), 60S ribosomal protein eL22 RPL22B: microarray RNA expression level
- TUB2 (YFL037W), beta-tubulin: microarray RNA expression level
- SEC53 (YFL045C), phosphomannomutase SEC53: microarray RNA expression level
- EMP47 (YFL048C), Emp47p: microarray RNA expression level
- ROG3 (YFR022W), Rog3p: microarray RNA expression level
- LSB3 (YFR024C-A), Lsb3p: microarray RNA expression level
- RPL2A (YFR031C-A), 60S ribosomal protein uL2 RPL2A: microarray RNA expression level
- RPL29 (YFR032C-A), 60S ribosomal protein eL29 RPL29: microarray RNA expression level
- DUG1 (YFR044C), metallodipeptidase: microarray RNA expression level
- RET2 (YFR051C), coatomer subunit delta: microarray RNA expression level
- RPN12 (YFR052W), proteasome regulatory particle lid subunit RPN12: microarray RNA expression level
- IRC7 (YFR055W), cysteine-S-conjugate beta-lyase IRC7: microarray RNA expression level
- ERG26 (YGL001C), sterol-4-alpha-carboxylate 3-dehydrogenase (decarboxylating): microarray RNA expression level
- LEU1 (YGL009C), 3-isopropylmalate dehydratase LEU1: microarray RNA expression level
- SCL1 (YGL011C), proteasome core particle subunit alpha 1: microarray RNA expression level
- ERG4 (YGL012W), delta(24(24(1)))-sterol reductase: microarray RNA expression level
- KAP122 (YGL016W), Kap122p: microarray RNA expression level
- STT3 (YGL022W), dolichyl-diphosphooligosaccharide--protein glycosyltransferase subunit STT3: microarray RNA expression level
- SCW11 (YGL028C), putative glucan endo-1,3-beta-D-glucosidase: microarray RNA expression level
- RPL30 (YGL030W), 60S ribosomal protein eL30 RPL30: microarray RNA expression level
- RPL24A (YGL031C), 60S ribosomal protein eL24 RPL24A: microarray RNA expression level
- RPT6 (YGL048C), proteasome regulatory particle base subunit RPT6: microarray RNA expression level
- OLE1 (YGL055W), stearoyl-CoA 9-desaturase: microarray RNA expression level
- PYC1 (YGL062W), pyruvate carboxylase 1: microarray RNA expression level
- RPL28 (YGL103W), 60S ribosomal protein uL15 RPL28: microarray RNA expression level
- ARC1 (YGL105W), Arc1p: microarray RNA expression level
- TAF6 (YGL112C), TATA-binding protein-associated factor TAF6: microarray RNA expression level
- RPS2 (YGL123W), 40S ribosomal protein uS5 RPS2: microarray RNA expression level
- RPL1B (YGL135W), 60S ribosomal protein uL1 RPL1B: microarray RNA expression level
- HUR1 (YGL168W), Hur1p: microarray RNA expression level
- MND1 (YGL183C), Mnd1p: microarray RNA expression level
- RPS26A (YGL189C), 40S ribosomal protein eS26 RPS26A: microarray RNA expression level
- DSD1 (YGL196W), D-serine ammonia-lyase DSD1: microarray RNA expression level
- YIP4 (YGL198W), Yip4p: microarray RNA expression level
- EMP24 (YGL200C), Emp24p: microarray RNA expression level
- VRG4 (YGL225W), GDP-mannose transporter: microarray RNA expression level
- GUS1 (YGL245W), glutamate--tRNA ligase GUS1: microarray RNA expression level
- YGR026W, uncharacterized protein: microarray RNA expression level
- RPS25A (YGR027C), 40S ribosomal protein eS25 RPS25A: microarray RNA expression level
- RPL26B (YGR034W), 60S ribosomal protein uL24 RPL26B: microarray RNA expression level
- ACB1 (YGR037C), long-chain fatty acid transporter ACB1: microarray RNA expression level
- YGR038C-A, gag protein: microarray RNA expression level
- ORM1 (YGR038W), sphingolipid homeostasis protein ORM1: microarray RNA expression level
- YGR054W, translation initiation factor 2A: microarray RNA expression level
- ERG25 (YGR060W), methylsterol monooxygenase: microarray RNA expression level
- ADE6 (YGR061C), phosphoribosylformylglycinamidine synthase: microarray RNA expression level
- RPL11B (YGR085C), 60S ribosomal protein uL5 RPL11B: microarray RNA expression level
- PIL1 (YGR086C), lipid-binding protein PIL1: microarray RNA expression level
- PDC6 (YGR087C), indolepyruvate decarboxylase 6: microarray RNA expression level
- VOA1 (YGR106C), Voa1p: microarray RNA expression level
- YGR109W-A, gag protein: microarray RNA expression level
- YGR115C: microarray RNA expression level
- RPS23A (YGR118W), 40S ribosomal protein uS12 RPS23A: microarray RNA expression level
- ASN2 (YGR124W), asparagine synthase (glutamine-hydrolyzing) 2: microarray RNA expression level
- PHB1 (YGR132C), prohibitin subunit PHB1: microarray RNA expression level
- PRE9 (YGR135W), proteasome core particle subunit alpha 3: microarray RNA expression level
- RPL24B (YGR148C), 60S ribosomal protein eL24 RPL24B: microarray RNA expression level
- YGR151C: microarray RNA expression level
- CYS4 (YGR155W), cystathionine beta-synthase CYS4: microarray RNA expression level
- CHO2 (YGR157W), phosphatidylethanolamine N-methyltransferase: microarray RNA expression level
- YGR160W: microarray RNA expression level
- YGR161C-C, gag protein: microarray RNA expression level
- YGR161W-A, gag protein: microarray RNA expression level
- PUS6 (YGR169C), pseudouridine synthase PUS6: microarray RNA expression level
- YGR176W: microarray RNA expression level
- RNR4 (YGR180C), ribonucleotide-diphosphate reductase subunit RNR4: microarray RNA expression level
- QCR9 (YGR183C), ubiquinol--cytochrome-c reductase subunit 9: microarray RNA expression level
- TYS1 (YGR185C), tyrosine--tRNA ligase TYS1: microarray RNA expression level
- CRH1 (YGR189C), transglycosylase: microarray RNA expression level
- TDH3 (YGR192C), glyceraldehyde-3-phosphate dehydrogenase (phosphorylating) TDH3: chromatin immunoprecipitation-chip, cellular response to heat; chromatin immunoprecipitation-chip; microarray RNA expression level
- ADE3 (YGR204W), trifunctional formate-tetrahydrofolate ligase/methenyltetrahydrofolate cyclohydrolase/methylenetetrahydrofolate dehydrogenase ADE3: microarray RNA expression level
- TRX2 (YGR209C), thioredoxin TRX2: microarray RNA expression level
- YGR210C, uncharacterized protein: microarray RNA expression level
- RPS0A (YGR214W), 40S ribosomal protein uS2 RPS0A: microarray RNA expression level
- YHB1 (YGR234W), flavohemoglobin: microarray RNA expression level
- MIC26 (YGR235C), Mic26p: microarray RNA expression level
- PFK1 (YGR240C), 6-phosphofructokinase subunit alpha: microarray RNA expression level
- PUP2 (YGR253C), proteasome core particle subunit alpha 5: microarray RNA expression level
- ENO1 (YGR254W), phosphopyruvate hydratase ENO1: chromatin immunoprecipitation-chip, cellular response to heat; microarray RNA expression level
- YGR259C: microarray RNA expression level
- TNA1 (YGR260W), Tna1p: microarray RNA expression level
- MES1 (YGR264C), methionine--tRNA ligase MES1: microarray RNA expression level
- FOL2 (YGR267C), GTP cyclohydrolase I: microarray RNA expression level
- HUA1 (YGR268C), Hua1p: microarray RNA expression level
- BGL2 (YGR282C), glucan 1,3-beta-glucosidase: microarray RNA expression level
- ERV29 (YGR284C), protein ERV29: microarray RNA expression level
- ZUO1 (YGR285C), zuotin: microarray RNA expression level
- RPL14B (YHL001W), 60S ribosomal protein eL14 RPL14B: microarray RNA expression level
- YHL009W-A, gag protein: microarray RNA expression level
- RPS20 (YHL015W), 40S ribosomal protein uS10 RPS20: microarray RNA expression level
- RPL8A (YHL033C), 60S ribosomal protein eL8 RPL8A: microarray RNA expression level
- SBP1 (YHL034C), Sbp1p: chromatin immunoprecipitation-chip; microarray RNA expression level
- TIM10 (YHR005C-A), protein transporter TIM10: microarray RNA expression level
- RPL27A (YHR010W), 60S ribosomal protein eL27 RPL27A: microarray RNA expression level
- DED81 (YHR019C), asparagine--tRNA ligase DED81: microarray RNA expression level
- YHR020W, proline--tRNA ligase: microarray RNA expression level
- THR1 (YHR025W), homoserine kinase: microarray RNA expression level
- VMA16 (YHR026W), H(+)-transporting V0 sector ATPase subunit c'': microarray RNA expression level
- SLT2 (YHR030C), mitogen-activated serine/threonine-protein kinase SLT2: microarray RNA expression level
- INM1 (YHR046C), inositol monophosphate 1-phosphatase INM1: microarray RNA expression level
- AAP1 (YHR047C), arginine/alanine aminopeptidase: microarray RNA expression level
- PCL5 (YHR071W), Pcl5p: microarray RNA expression level
- NOP10 (YHR072W-A), snoRNP complex protein NOP10: microarray RNA expression level
- NAM8 (YHR086W), Nam8p: microarray RNA expression level
- GAR1 (YHR089C), H/ACA snoRNP pseudouridylase subunit GAR1: microarray RNA expression level
- EPT1 (YHR123W), bifunctional diacylglycerol cholinephosphotransferase/ethanolaminephosphotransferase: microarray RNA expression level
- NSG1 (YHR133C), Nsg1p: microarray RNA expression level
- SPL2 (YHR136C), Spl2p: microarray RNA expression level
- RPL42B (YHR141C), 60S ribosomal protein eL42 RPL42B: microarray RNA expression level
- CRP1 (YHR146W), Crp1p: microarray RNA expression level
- SOL3 (YHR163W), 6-phosphogluconolactonase SOL3: microarray RNA expression level
- ENO2 (YHR174W), phosphopyruvate hydratase ENO2: chromatin immunoprecipitation-chip, cellular response to heat; microarray RNA expression level
- EGD2 (YHR193C), Egd2p: microarray RNA expression level
- RPN10 (YHR200W), proteasome regulatory particle base subunit RPN10: microarray RNA expression level
- RPS4B (YHR203C), 40S ribosomal protein eS4 RPS4B: microarray RNA expression level
- BAT1 (YHR208W), branched-chain-amino-acid transaminase BAT1: microarray RNA expression level
- FLO5 (YHR211W), flocculin FLO5: microarray RNA expression level
- YHR214C-C, gag protein: microarray RNA expression level
- PHO12 (YHR215W), acid phosphatase PHO12: microarray RNA expression level
- IMD2 (YHR216W), IMP dehydrogenase IMD2: microarray RNA expression level
- YHR218W, uncharacterized protein: microarray RNA expression level
- URM1 (YIL008W), ubiquitin-related modifier URM1: microarray RNA expression level
- TIR3 (YIL011W), Tir3p: microarray RNA expression level
- RPL2B (YIL018W), 60S ribosomal protein uL2 RPL2B: microarray RNA expression level
- RPB3 (YIL021W), DNA-directed RNA polymerase II core subunit RPB3: microarray RNA expression level
- TIM44 (YIL022W), protein translocase subunit TIM44: microarray RNA expression level
- NEO1 (YIL048W), aminophospholipid-translocating P4-type ATPase NEO1: chromatin immunoprecipitation-chip, cellular response to heat
- PCL7 (YIL050W), Pcl7p: microarray RNA expression level
- MMF1 (YIL051C), isoleucine biosynthesis protein MMF1: microarray RNA expression level
- RPL34B (YIL052C), 60S ribosomal protein eL34 RPL34B: microarray RNA expression level
- GPP1 (YIL053W), glycerol-1-phosphatase GPP1: chromatin immunoprecipitation-chip, cellular response to heat
- ARC15 (YIL062C), Arc15p: microarray RNA expression level
- RPS24B (YIL069C), 40S ribosomal protein eS24 RPS24B: microarray RNA expression level
- MAM33 (YIL070C), Mam33p: microarray RNA expression level
- SER33 (YIL074C), phosphoglycerate dehydrogenase SER33: microarray RNA expression level
- RPN2 (YIL075C), proteasome regulatory particle base subunit RPN2: microarray RNA expression level
- SEC28 (YIL076W), coatomer subunit epsilon: microarray RNA expression level
- THS1 (YIL078W), threonine--tRNA ligase THS1: microarray RNA expression level
- YIL082W: microarray RNA expression level
- SHQ1 (YIL104C), Hsp90 cochaperone SHQ1: microarray RNA expression level
- QDR2 (YIL121W), cation transporter: microarray RNA expression level
- SIM1 (YIL123W), putative glucosidase SIM1: microarray RNA expression level
- AYR1 (YIL124W), acylglycerone-phosphate reductase: microarray RNA expression level
- RPL16A (YIL133C), 60S ribosomal protein uL13 RPL16A: microarray RNA expression level
- CCT2 (YIL142W), chaperonin-containing T-complex subunit CCT2: microarray RNA expression level
- RPL40A (YIL148W), ubiquitin-60S ribosomal protein eL40 RPL40A fusion protein: microarray RNA expression level
- COA1 (YIL157C), Coa1p: microarray RNA expression level
- YVH1 (YIR026C), tyrosine protein phosphatase YVH1: microarray RNA expression level
- PRE3 (YJL001W), proteasome core particle subunit beta 1: microarray RNA expression level
